Caption: Schema on the combined experimental and computational approach to characterize signaling pathway activation in HIV-associated nephropathy. EMT, epithelial–mesenchymal transition; HIPK2, homeodomain interacting protein kinase 2; KEA, kinase enrichment analysis; NF-κB, nuclear factor kappa-light-chain-enhancer of activated B cells; PPI, protein–protein interactions; TFs, transcription factors; TGF, transforming growth factor; WT, wild type.
Paper: Role of HIPK2 in kidney fibrosis. Ying Fan, et al. Kidney Int Suppl (2011). 2014 Nov;4(1):97-101. PMC4536960, F1
Pathway figure: Schema on the combined experimental and computational approach to characterize signaling pathway activation in HIV-associated nephropathy
